Ceroid lipofuscinosis, neuronal 1, infantile
Organism: Homo sapiens
Source: DisGeNet, disease

Members (10):
1. FIS1, GFAP, MFN1, PARP1, PPARGC1A, PPT1, RPS6KB1, SIRT1, SYP, TFAM